Caption: Proposed signaling pathway for how Piperlongumine (PL) reverses the resistance of cisplatin in NSCLC. PL induces intracellular ROS accumulation, which in turn inhibits the phosphorylation of Akt and its network leading to induced apoptosis and reduced cisplatin efflux.
Paper: Piperlongumine Inhibits Akt Phosphorylation to Reverse Resistance to Cisplatin in Human Non-Small Cell Lung Cancer Cells via ROS Regulation. Chao Zhang, et al. Front Pharmacol. 2019;10:1178. PMC6798055, Figure 7
Pathway figure: Proposed signaling pathway for how Piperlongumine (PL) reverses the resistance of cisplatin in NSCLC
